# Cefditoren (INN)
KEGG drug D07639

## Properties
  Formula: C19H18N6O5S3
  Exact mass: 506.0501
  Mol weight: 506.59

## Efficacy
  Antibacterial, Cell wall biosynthesis inhibitor

## Targets
  penicillin binding protein

## Pathways of the targets
  Peptidoglycan biosynthesis (ko00550)

## Class
  Antibacterial
  DG01710  beta-Lactam antibiotic
  DG01714  Cephalosporin skeleton group
  DG01488  Cephem
  DG01776  Third-generation cephalosporin
  DG01804  Oxyimino beta-lactam

## Classification
  Anatomical Therapeutic Chemical (ATC) classification > J ANTIINFECTIVES FOR SYSTEMIC USE > J01 ANTIBACTERIALS FOR SYSTEMIC USE > J01D OTHER BETA-LACTAM ANTIBACTERIALS > J01DD Third-generation cephalosporins > J01DD16 Cefditoren
  Drug groups > Antibacterial > DG01710  beta-Lactam antibiotic > DG01714  Cephalosporin skeleton group > DG01488  Cephem > DG00584  Cefditoren
  Drug groups > Antibacterial > DG01776  Third-generation cephalosporin > DG00584  Cefditoren
  Drug groups > Antibacterial > DG01804  Oxyimino beta-lactam > DG00584  Cefditoren
  Antimicrobials > Antibacterials > Cell wall biosynthesis inhibitor, beta-lactam > Third-generation cephalosporin
  Prodrugs [br08324.html]

## Comment
  Same as: C21546
  ATC code: J01DD16
  Chemical structure group: DG00584
  Product (DG00584): D01628<JP>

## Cross-references
  CAS: 104145-95-1
  PubChem: 51091943
  ChEBI: 59343
  LigandBox: D07639
  J-GLOBAL: J561.797I
